Alzheimer's disease
Rattus norvegicus, PhosphoSitePlus disease-associated sites

Proteins with increased modification (1):
- Mapt (microtubule-associated protein tau): T516-p increased; S513-p increased; PMID 16705182
